Generalized Lymphatic Anomaly and Gorham–Stout Disease: Overview and Recent Insights
Generalized Lymphatic Anomaly and Gorham–Stout Disease: Overview and Recent Insights. Michio Ozeki, et al. Adv Wound Care (New Rochelle). 2019 Jun 1;8(6):230-245. PMC6589502, Figure 3.

Schematic diagram summarizing the possible pathway of key elements in GSD. In this schema, immunological responses, related secreted cytokines, and cells are shown. The arrows indicate the activated directions and lateral lines indicate suppressive actions. The development of lesions in GSD has been associated with angiogenic and lymphangiogenic factors. The formation of bone lymphatics and osteoclast-mediated bone resorption can be seen in affected bone lesions of GSD patients. The endothelial cells in GSD patients highly express CD105 and activate osteal macrophages by producing IL-1. VEGF and TGF-β produced by osteal macrophages promote angiogenesis and lymphangiomatosis. CTX-1, C-terminal telopeptide of type I collagen; GSD, Gorham–Stout disease; IFN, interferon; IL, interleukin; OPG, osteoprotegerin; PGE2, prostaglandin E2; RANK, receptor activator of nuclear factor κB; RANKL, ligand for receptor activator of nuclear factor κB; TGF, transforming growth factor; Th, helper T; TNF, tumor necrosis factor.
